# Neu3, neuraminidase 3 (Mus musculus)

Lipid-related gene in the LIPID MAPS Proteome Database (LMP000902). Gene ID 50877. UniProt Q543I9.

Synonyms: -
Map Location: 7 F1 7
GO function: alpha-sialidase activity (ISA); exo-alpha-sialidase activity (IEA)
GO process: carbohydrate metabolic process (ISA); ganglioside catabolic process (IEA); oligosaccharide catabolic process (IEA)
GO component: plasma membrane (ISA)
Domains: Sialidase family; Sialidase-3; Sialidases